Organism: Mus musculus
Source: PhosphoSitePlus kinase-substrate dataset
Notation: residue and position, then seven residues on each side, with modifiable residues in lower case

Substrates (8):
- Pkm (pyruvate kinase, muscle): T454 RAPIIAVtRNPQTAR in PK_C (in vivo and in vitro, human kinase)
- Mybpc3 (myosin binding protein C, cardiac): S302 sLLKKRDsFRRDskL (in vivo and in vitro)
- Pln (phospholamban): T17 SAIRRAstIEMPQQA in Phospholamban (in vivo, human kinase); T17 SAIRRAstIEMPQQA in Phospholamban (in vivo)
- Hdac5 (histone deacetylase 5): S488 RPLSRtQsSPLPQSP (in vivo)
- Bmal1 (basic helix-loop-helix ARNT like 1): S519 IHRIRGSsPssCGSS (in vivo, human kinase); S522 IRGSsPssCGSSPLN (in vivo, human kinase); S521 RIRGSsPssCGSSPL (in vivo, human kinase)
- Ryr2 (ryanodine receptor 2, cardiac): S2813 IsQtsQVsIDAAHGY (in vivo and in vitro, human kinase); S2813 IsQtsQVsIDAAHGY (in vivo)
- Stx3 (syntaxin 3): T14 QLKAKQLtQDDDTDE (in vivo)
- Glo1 (glyoxalase 1): T107 ELTHNWGtEDDETQS in Glyoxalase (in vivo)

Kinase: Camk2d (calcium/calmodulin-dependent protein kinase II, delta)
